Zdbf2 (MGI:MGI:1921134)
Organism: Mus musculus
Type: Gene Ontology causal activity model

Annotated activities:
- Zdbf2 has no recorded molecular function [GO_REF:0000015]
- Zdbf2 acts causally upstream of or within genomic imprinting [PMID 27841881]
- Zdbf2 acts causally upstream of or within epigenetic programming of gene expression [PMID 27841881]
Other statements:
- Zdbf2 has no recorded location [GO_REF:0000015]